Choline (part 8 of 28)
Mus musculus, Comparative Toxicogenomics Database, MeSH D002794

- [Methionine deficiency co-treated with Choline deficiency co-treated with Folic Acid deficiency] results in increased expression of DPYSL4 mRNA (PMID 20938992)
- [Methionine deficiency co-treated with Choline deficiency co-treated with Folic Acid deficiency] results in increased methylation of DRD4 gene (PMID 20938992)
- [Methionine deficiency co-treated with Choline deficiency co-treated with Folic Acid deficiency] results in increased methylation of DRGX gene (PMID 20938992)
- [Methionine deficiency co-treated with Choline deficiency co-treated with Folic Acid deficiency] results in decreased expression of DSC2 mRNA (PMID 20938992)
- [Methionine deficiency co-treated with Choline deficiency co-treated with Folic Acid deficiency] results in increased expression of DST mRNA (PMID 20938992)
- [Methionine deficiency co-treated with Choline deficiency co-treated with Folic Acid deficiency] results in decreased methylation of DTD1 gene (PMID 20938992)
- [Methionine deficiency co-treated with Choline deficiency co-treated with Folic Acid deficiency] results in increased expression of DTNA mRNA (PMID 20938992)
- [Methionine deficiency co-treated with Choline deficiency co-treated with Folic Acid deficiency] results in increased expression of DTX3 mRNA (PMID 20938992)
- [Methionine deficiency co-treated with Choline deficiency co-treated with Folic Acid deficiency] results in increased expression of DUOXA1 mRNA (PMID 20938992)
- [Methionine deficiency co-treated with Choline deficiency co-treated with Folic Acid deficiency] results in decreased methylation of DUS1L gene (PMID 20938992)
- [Methionine deficiency co-treated with Choline deficiency co-treated with Folic Acid deficiency] results in decreased methylation of DUS3L gene (PMID 20938992)
- [Methionine deficiency co-treated with Choline deficiency co-treated with Folic Acid deficiency] results in increased methylation of DUSP1 gene (PMID 20938992)
- [Methionine deficiency co-treated with Choline deficiency co-treated with Folic Acid deficiency] results in increased expression of DUSP10 mRNA (PMID 20938992)
- [Methionine deficiency co-treated with Choline deficiency co-treated with Folic Acid deficiency] results in increased expression of DUSP11 mRNA (PMID 20938992)
- [Methionine deficiency co-treated with Choline deficiency co-treated with Folic Acid deficiency] results in increased expression of DUSP14 mRNA (PMID 20938992)
- [Methionine deficiency co-treated with Choline deficiency co-treated with Folic Acid deficiency] results in increased expression of DUSP2 mRNA (PMID 20938992)
- [Methionine deficiency co-treated with Choline deficiency co-treated with Folic Acid deficiency] results in increased methylation of DUSP26 gene (PMID 20938992)
- [Methionine deficiency co-treated with Choline deficiency co-treated with Folic Acid deficiency] results in increased methylation of DUSP4 gene (PMID 20938992)
- [Methionine deficiency co-treated with Choline deficiency co-treated with Folic Acid deficiency] results in decreased methylation of and results in increased expression of DUSP9 (PMID 20938992)
- [Methionine deficiency co-treated with Choline deficiency co-treated with Folic Acid deficiency] results in decreased methylation of DUSP9 gene (PMID 20938992)
- [Methionine deficiency co-treated with Choline deficiency co-treated with Folic Acid deficiency] results in increased expression of DUSP9 mRNA (PMID 20938992)
- [Methionine deficiency co-treated with Choline deficiency co-treated with Folic Acid deficiency] results in decreased methylation of DVL2 gene (PMID 20938992)
- [Methionine deficiency co-treated with Choline deficiency co-treated with Folic Acid deficiency] results in increased methylation of DYM gene (PMID 20938992)
- [Methionine deficiency co-treated with Choline deficiency co-treated with Folic Acid deficiency] results in increased expression of DYNC2LI1 mRNA (PMID 20938992)
- [Methionine deficiency co-treated with Choline deficiency co-treated with Folic Acid deficiency] results in increased expression of DYNLL1 mRNA (PMID 20938992)
- [Methionine deficiency co-treated with Choline deficiency co-treated with Folic Acid deficiency] results in decreased expression of DYNLL2 mRNA (PMID 20938992)
- [Methionine deficiency co-treated with Choline deficiency co-treated with Folic Acid deficiency] results in increased expression of DYNLT1 mRNA (PMID 20938992)
- [Methionine deficiency co-treated with Choline deficiency co-treated with Folic Acid deficiency] results in increased expression of DYNLT2A1 mRNA (PMID 20938992)
- [Methionine deficiency co-treated with Choline deficiency co-treated with Folic Acid deficiency] results in decreased methylation of DYNLT2B gene (PMID 20938992)
- [Methionine deficiency co-treated with Choline deficiency co-treated with Folic Acid deficiency] results in increased methylation of DYNLT4 gene (PMID 20938992)
- [Methionine deficiency co-treated with Choline deficiency co-treated with Folic Acid deficiency] results in decreased expression of DYRK1A mRNA (PMID 20938992)
- [Methionine deficiency co-treated with Choline deficiency co-treated with Folic Acid deficiency] results in decreased methylation of DYRK3 gene (PMID 20938992)
- [Methionine deficiency co-treated with Choline deficiency co-treated with Folic Acid deficiency] results in increased expression of DZIP1L mRNA (PMID 20938992)
- [Methionine deficiency co-treated with Choline deficiency co-treated with Folic Acid deficiency] results in decreased methylation of E2F1 gene (PMID 20938992)
- [Methionine co-treated with Choline co-treated with Folic Acid co-treated with Betaine co-treated with Vitamin B 12 co-treated with Zinc] results in decreased expression of E2F8 mRNA (PMID 33549593)
- [Methionine deficiency co-treated with Choline deficiency co-treated with Folic Acid deficiency] results in decreased methylation of and results in increased expression of EAF2 (PMID 20938992)
- [Methionine deficiency co-treated with Choline deficiency co-treated with Folic Acid deficiency] results in decreased methylation of EAF2 gene (PMID 20938992)
- [Methionine deficiency co-treated with Choline deficiency co-treated with Folic Acid deficiency] results in increased expression of EAF2 mRNA (PMID 20938992)
- [Methionine deficiency co-treated with Choline deficiency co-treated with Folic Acid deficiency] results in increased expression of EAR1 mRNA (PMID 20938992)
- [Methionine deficiency co-treated with Choline deficiency co-treated with Folic Acid deficiency] results in increased expression of EAR10 mRNA (PMID 20938992)
- [Methionine deficiency co-treated with Choline deficiency co-treated with Folic Acid deficiency] results in increased expression of EAR3 mRNA (PMID 20938992)
- [Methionine deficiency co-treated with Choline deficiency co-treated with Folic Acid deficiency] results in increased methylation of EBF1 gene (PMID 20938992)
- [Methionine deficiency co-treated with Choline deficiency co-treated with Folic Acid deficiency] results in decreased methylation of EBF2 gene (PMID 20938992)
- [Methionine deficiency co-treated with Choline deficiency co-treated with Folic Acid deficiency] results in increased methylation of EBI3 gene (PMID 20938992)
- [Methionine deficiency co-treated with Choline deficiency co-treated with Folic Acid deficiency] results in decreased methylation of EBPL gene (PMID 20938992)
- [Methionine deficiency co-treated with Choline deficiency co-treated with Folic Acid deficiency] results in increased methylation of and results in decreased expression of ECE1 (PMID 20938992)
- [Methionine deficiency co-treated with Choline deficiency co-treated with Folic Acid deficiency] results in increased methylation of ECE1 gene (PMID 20938992)
- [Methionine deficiency co-treated with Choline deficiency co-treated with Folic Acid deficiency] results in decreased methylation of ECE2 gene (PMID 20938992)
- [Methionine deficiency co-treated with Choline deficiency co-treated with Folic Acid deficiency] results in increased methylation of ECH1 gene (PMID 20938992)
- [Methionine deficiency co-treated with Choline deficiency co-treated with Folic Acid deficiency] results in decreased methylation of ECHDC1 gene (PMID 20938992)
- Ursolic Acid inhibits the reaction [Choline results in increased expression of EDN1 protein] (PMID 27567547)
- [Methionine deficiency co-treated with Choline deficiency co-treated with Folic Acid deficiency] results in increased expression of EDNRB mRNA (PMID 20938992)
- [Methionine deficiency co-treated with Choline deficiency co-treated with Folic Acid deficiency] results in decreased methylation of EEF1A1 gene (PMID 20938992)
- [Methionine deficiency co-treated with Choline deficiency co-treated with Folic Acid deficiency] results in increased expression of EEF1G mRNA (PMID 20938992)
- [Methionine deficiency co-treated with Choline deficiency co-treated with Folic Acid deficiency] results in decreased methylation of EEF2K gene (PMID 20938992)
- [Dietary Fats co-treated with Choline deficiency] results in increased expression of EEIG1 mRNA (PMID 29246445)
- PANX1 gene mutant form inhibits the reaction [[Dietary Fats co-treated with Choline deficiency] results in increased expression of EEIG1 mRNA] (PMID 29246445)
- [Methionine deficiency co-treated with Choline deficiency co-treated with Folic Acid deficiency] results in increased expression of EFEMP2 mRNA (PMID 20938992)
- [Methionine deficiency co-treated with Choline deficiency co-treated with Folic Acid deficiency] results in increased expression of EFHC1 mRNA (PMID 20938992)
- [Methionine deficiency co-treated with Choline deficiency co-treated with Folic Acid deficiency] results in decreased methylation of EFHD1 gene (PMID 20938992)
- [Methionine deficiency co-treated with Choline deficiency co-treated with Folic Acid deficiency] results in decreased methylation of EFNA1 gene (PMID 20938992)
- [Methionine deficiency co-treated with Choline deficiency co-treated with Folic Acid deficiency] results in increased methylation of EFNA2 gene (PMID 20938992)
- [Methionine deficiency co-treated with Choline deficiency co-treated with Folic Acid deficiency] results in decreased methylation of EFNA3 gene (PMID 20938992)
- [Methionine deficiency co-treated with Choline deficiency co-treated with Folic Acid deficiency] results in decreased methylation of EFNA5 gene (PMID 20938992)
- [Methionine deficiency co-treated with Choline deficiency co-treated with Folic Acid deficiency] results in increased methylation of EFNB2 gene (PMID 20938992)
- [Methionine deficiency co-treated with Choline deficiency co-treated with Folic Acid deficiency] results in decreased methylation of EFR3B gene (PMID 20938992)
- [Methionine co-treated with Choline co-treated with Folic Acid co-treated with Betaine co-treated with Vitamin B 12 co-treated with Zinc] results in decreased expression of EGFR mRNA (PMID 33549593)
- [Methionine deficiency co-treated with Choline deficiency co-treated with Folic Acid deficiency] results in increased methylation of EGLN3 gene (PMID 20938992)
- [Methionine co-treated with Choline co-treated with Folic Acid co-treated with Betaine co-treated with Vitamin B 12 co-treated with Zinc] results in decreased expression of EGR1 mRNA (PMID 33549593)
- [Methionine deficiency co-treated with Choline deficiency co-treated with Folic Acid deficiency] results in decreased methylation of EGR1 gene (PMID 20938992)
- [Methionine deficiency co-treated with Choline deficiency co-treated with Folic Acid deficiency] results in increased expression of EGR2 mRNA (PMID 20938992)
- [Methionine deficiency co-treated with Choline deficiency co-treated with Folic Acid deficiency] results in decreased methylation of EGR3 gene (PMID 20938992)
- [Methionine deficiency co-treated with Choline deficiency co-treated with Folic Acid deficiency] results in decreased methylation of EHBP1L1 gene (PMID 20938992)
- [Methionine deficiency co-treated with Choline deficiency co-treated with Folic Acid deficiency] results in decreased expression of EHD3 mRNA (PMID 20938992)
- [Methionine deficiency co-treated with Choline deficiency co-treated with Folic Acid deficiency] results in increased expression of EHF mRNA (PMID 20938992)
- [Methionine deficiency co-treated with Choline deficiency co-treated with Folic Acid deficiency] results in increased expression of EID1 mRNA (PMID 20938992)
- [Methionine deficiency co-treated with Choline deficiency co-treated with Folic Acid deficiency] results in increased expression of EID2 mRNA (PMID 20938992)
- [Methionine deficiency co-treated with Choline deficiency co-treated with Folic Acid deficiency] results in decreased methylation of EIF2AK3 gene (PMID 20938992)
- [Methionine deficiency co-treated with Choline deficiency co-treated with Folic Acid deficiency] results in increased methylation of EIF2B4 gene (PMID 20938992)
- [Methionine deficiency co-treated with Choline deficiency co-treated with Folic Acid deficiency] results in increased expression of EIF3C mRNA (PMID 20938992)
- [Methionine deficiency co-treated with Choline deficiency co-treated with Folic Acid deficiency] results in decreased methylation of EIF3F gene (PMID 20938992)
- [Methionine deficiency co-treated with Choline deficiency co-treated with Folic Acid deficiency] results in increased methylation of EIF3M gene (PMID 20938992)
- [Methionine deficiency co-treated with Choline deficiency co-treated with Folic Acid deficiency] results in decreased expression of EIF4B mRNA (PMID 20938992)
- [Methionine deficiency co-treated with Choline deficiency co-treated with Folic Acid deficiency] results in increased methylation of and results in decreased expression of EIF4E2 (PMID 20938992)
- [Methionine deficiency co-treated with Choline deficiency co-treated with Folic Acid deficiency] results in increased methylation of EIF4E2 gene (PMID 20938992)
- [Methionine deficiency co-treated with Choline deficiency co-treated with Folic Acid deficiency] results in decreased expression of EIF4EBP2 mRNA (PMID 20938992)
- [Methionine deficiency co-treated with Choline deficiency co-treated with Folic Acid deficiency] results in decreased methylation of EIF4EBP2 gene (PMID 20938992)
- [Methionine deficiency co-treated with Choline deficiency co-treated with Folic Acid deficiency] results in increased methylation of EIF4G3 gene (PMID 20938992)
- [Methionine deficiency co-treated with Choline deficiency co-treated with Folic Acid deficiency] results in decreased methylation of EIF4H gene (PMID 20938992)
- [Methionine deficiency co-treated with Choline deficiency co-treated with Folic Acid deficiency] results in increased expression of ELF3 mRNA (PMID 20938992)
- [Methionine deficiency co-treated with Choline deficiency co-treated with Folic Acid deficiency] results in decreased methylation of ELFN1 gene (PMID 20938992)
- [Methionine deficiency co-treated with Choline deficiency co-treated with Folic Acid deficiency] results in decreased methylation of ELL2 gene (PMID 20938992)
- [Methionine deficiency co-treated with Choline deficiency co-treated with Folic Acid deficiency] results in increased expression of ELN mRNA (PMID 20938992)
- [Dietary Fats co-treated with Choline deficiency] results in decreased expression of ELOVL3 mRNA (PMID 29246445)
- PANX1 gene mutant form promotes the reaction [[Dietary Fats co-treated with Choline deficiency] results in decreased expression of ELOVL3 mRNA] (PMID 29246445)
- [Dietary Fats co-treated with Choline deficiency] results in increased expression of ELOVL6 mRNA (PMID 29246445)
- [Methionine deficiency co-treated with Choline deficiency co-treated with Folic Acid deficiency] results in decreased expression of ELOVL6 mRNA (PMID 20938992)
- PANX1 gene mutant form inhibits the reaction [[Dietary Fats co-treated with Choline deficiency] results in increased expression of ELOVL6 mRNA] (PMID 29246445)
- [Choline deficiency co-treated with Folic Acid deficiency co-treated with Methionine deficiency] results in increased expression of ELOVL7 mRNA (PMID 29127188)
- [Methionine deficiency co-treated with Choline deficiency co-treated with Folic Acid deficiency] results in increased expression of ELOVL7 mRNA (PMID 20938992)
- [Methionine deficiency co-treated with Choline deficiency co-treated with Folic Acid deficiency] results in increased expression of EMB mRNA (PMID 20938992)
- [Methionine deficiency co-treated with Choline deficiency co-treated with Folic Acid deficiency] results in increased methylation of EMB gene (PMID 20938992)
- [Methionine deficiency co-treated with Choline deficiency co-treated with Folic Acid deficiency] results in increased methylation of EMC3 gene (PMID 20938992)
- [Methionine deficiency co-treated with Choline deficiency co-treated with Folic Acid deficiency] results in increased expression of EMILIN2 mRNA (PMID 20938992)
- [Methionine deficiency co-treated with Choline deficiency co-treated with Folic Acid deficiency] results in decreased expression of EMILIN3 mRNA (PMID 20938992)
- [Methionine deficiency co-treated with Choline deficiency co-treated with Folic Acid deficiency] results in increased methylation of EMILIN3 gene (PMID 20938992)
- [Methionine deficiency co-treated with Choline deficiency co-treated with Folic Acid deficiency] results in increased expression of EML1 mRNA (PMID 20938992)
- [Methionine deficiency co-treated with Choline deficiency co-treated with Folic Acid deficiency] results in increased expression of EMP1 mRNA (PMID 20938992)
- [Methionine deficiency co-treated with Choline deficiency co-treated with Folic Acid deficiency] results in increased expression of EMP2 mRNA (PMID 20938992)
- [Methionine deficiency co-treated with Choline deficiency co-treated with Folic Acid deficiency] results in increased expression of ENAH mRNA (PMID 20938992)
- [Methionine deficiency co-treated with Choline deficiency co-treated with Folic Acid deficiency] results in increased expression of ENC1 mRNA (PMID 20938992)
- [Methionine deficiency co-treated with Choline deficiency co-treated with Folic Acid deficiency] results in decreased methylation of ENDOD1 gene (PMID 20938992)
- [Methionine deficiency co-treated with Choline deficiency co-treated with Folic Acid deficiency] results in increased methylation of ENOX1 gene (PMID 20938992)
- [Methionine deficiency co-treated with Choline deficiency co-treated with Folic Acid deficiency] results in decreased expression of ENPP3 mRNA (PMID 20938992)
- [Methionine deficiency co-treated with Choline deficiency co-treated with Folic Acid deficiency] results in increased expression of ENTPD2 mRNA (PMID 20938992)
- [Methionine deficiency co-treated with Choline deficiency co-treated with Folic Acid deficiency] results in increased methylation of ENTPD5 gene (PMID 20938992)
- [Methionine deficiency co-treated with Choline deficiency co-treated with Folic Acid deficiency] results in decreased expression of EPAS1 mRNA (PMID 20938992)
- [Methionine deficiency co-treated with Choline deficiency co-treated with Folic Acid deficiency] results in decreased methylation of EPAS1 gene (PMID 20938992)
- [Methionine deficiency co-treated with Choline deficiency co-treated with Folic Acid deficiency] results in increased expression of EPB41L1 mRNA (PMID 20938992)
- [Methionine deficiency co-treated with Choline deficiency co-treated with Folic Acid deficiency] results in decreased methylation of and results in increased expression of EPB41L4A (PMID 20938992)
- [Methionine deficiency co-treated with Choline deficiency co-treated with Folic Acid deficiency] results in increased expression of EPB41L4A mRNA (PMID 20938992)
- [Methionine deficiency co-treated with Choline deficiency co-treated with Folic Acid deficiency] results in increased methylation of EPB41L4A gene (PMID 20938992)
- [Methionine deficiency co-treated with Choline deficiency co-treated with Folic Acid deficiency] results in decreased methylation of EPC2 gene (PMID 20938992)
- [Methionine deficiency co-treated with Choline deficiency co-treated with Folic Acid deficiency] results in increased expression of EPCAM mRNA (PMID 20938992)
- [Methionine deficiency co-treated with Choline deficiency co-treated with Folic Acid deficiency] results in increased expression of EPDR1 mRNA (PMID 20938992)
- [Methionine deficiency co-treated with Choline deficiency co-treated with Folic Acid deficiency] results in increased methylation of EPHB1 gene (PMID 20938992)
- [Methionine deficiency co-treated with Choline deficiency co-treated with Folic Acid deficiency] results in increased methylation of EPHB2 gene (PMID 20938992)
- [Methionine deficiency co-treated with Choline deficiency co-treated with Folic Acid deficiency] results in decreased methylation of EPHX3 gene (PMID 20938992)
- [Methionine deficiency co-treated with Choline deficiency co-treated with Folic Acid deficiency] results in decreased methylation of EPN2 gene (PMID 20938992)
- [Methionine deficiency co-treated with Choline deficiency co-treated with Folic Acid deficiency] results in increased expression of EPS15 mRNA (PMID 20938992)
- [Methionine deficiency co-treated with Choline deficiency co-treated with Folic Acid deficiency] results in increased expression of EPS8L3 mRNA (PMID 20938992)
- [Methionine deficiency co-treated with Choline deficiency co-treated with Folic Acid deficiency] results in increased expression of EPSTI1 mRNA (PMID 20938992)
- [Methionine deficiency co-treated with Choline deficiency co-treated with Folic Acid deficiency] results in increased expression of ERBB2 mRNA (PMID 20938992)
- [Methionine deficiency co-treated with Choline deficiency co-treated with Folic Acid deficiency] results in decreased expression of ERBB3 mRNA (PMID 20938992)
- [Methionine deficiency co-treated with Choline deficiency co-treated with Folic Acid deficiency] results in decreased methylation of ERCC1 gene (PMID 20938992)
- [Methionine deficiency co-treated with Choline deficiency co-treated with Folic Acid deficiency] results in decreased methylation of ERCC6 gene (PMID 20938992)
- [Methionine deficiency co-treated with Choline deficiency co-treated with Folic Acid deficiency] results in increased expression of ERCC6L mRNA (PMID 20938992)
- [Methionine deficiency co-treated with Choline deficiency co-treated with Folic Acid deficiency] results in increased methylation of ERGIC1 gene (PMID 20938992)
- [Methionine deficiency co-treated with Choline deficiency co-treated with Folic Acid deficiency] results in decreased methylation of ERI1 gene (PMID 20938992)
- [Dietary Fats co-treated with Choline deficiency] results in increased expression of ERMP1 mRNA (PMID 29246445)
- PANX1 gene mutant form inhibits the reaction [[Dietary Fats co-treated with Choline deficiency] results in increased expression of ERMP1 mRNA] (PMID 29246445)
- [Methionine deficiency co-treated with Choline deficiency co-treated with Folic Acid deficiency] results in increased methylation of ERN1 gene (PMID 20938992)
- [Methionine deficiency co-treated with Choline deficiency co-treated with Folic Acid deficiency] results in increased methylation of and results in decreased expression of ERO1B (PMID 20938992)
- [Methionine deficiency co-treated with Choline deficiency co-treated with Folic Acid deficiency] results in increased methylation of ERO1B gene (PMID 20938992)
- [Methionine deficiency co-treated with Choline deficiency co-treated with Folic Acid deficiency] results in decreased methylation of ESCO1 gene (PMID 20938992)
- [Methionine co-treated with Choline co-treated with Folic Acid co-treated with Betaine co-treated with Vitamin B 12 co-treated with Zinc co-treated with Phenobarbital] results in increased expression of ESCO2 mRNA (PMID 33549593)
- [Methionine deficiency co-treated with Choline deficiency co-treated with Folic Acid deficiency] results in increased expression of ESPL1 mRNA (PMID 20938992)
- [Methionine deficiency co-treated with Choline deficiency co-treated with Folic Acid deficiency] results in increased methylation of ESPN gene (PMID 20938992)
- [Methionine deficiency co-treated with Choline deficiency co-treated with Folic Acid deficiency] results in decreased methylation of ESYT1 gene (PMID 20938992)
- [Methionine deficiency co-treated with Choline deficiency co-treated with Folic Acid deficiency] results in increased methylation of ETF1 gene (PMID 20938992)
- [Methionine deficiency co-treated with Choline deficiency co-treated with Folic Acid deficiency] results in decreased methylation of ETFA gene (PMID 20938992)
- [Methionine deficiency co-treated with Choline deficiency co-treated with Folic Acid deficiency] results in decreased expression of ETNK1 mRNA (PMID 20938992)
- [Dietary Fats co-treated with Choline deficiency] results in decreased expression of ETNPPL mRNA (PMID 29246445)
- PANX1 gene mutant form inhibits the reaction [[Dietary Fats co-treated with Choline deficiency] results in decreased expression of ETNPPL mRNA] (PMID 29246445)
- [Methionine deficiency co-treated with Choline deficiency co-treated with Folic Acid deficiency] results in increased expression of EVC2 mRNA (PMID 20938992)
- [Methionine deficiency co-treated with Choline deficiency co-treated with Folic Acid deficiency] results in increased expression of EVI2A mRNA (PMID 20938992)
- [Methionine deficiency co-treated with Choline deficiency co-treated with Folic Acid deficiency] results in increased expression of EVI2B mRNA (PMID 20938992)
- [Methionine deficiency co-treated with Choline deficiency co-treated with Folic Acid deficiency] results in increased expression of EVL mRNA (PMID 20938992)
- [Methionine deficiency co-treated with Choline deficiency co-treated with Folic Acid deficiency] results in increased expression of EVPL mRNA (PMID 20938992)
- [Methionine deficiency co-treated with Choline deficiency co-treated with Folic Acid deficiency] results in decreased methylation of EVX1 gene (PMID 20938992)
- [Methionine deficiency co-treated with Choline deficiency co-treated with Folic Acid deficiency] results in decreased expression of EXD1 mRNA (PMID 20938992)
- [Methionine deficiency co-treated with Choline deficiency co-treated with Folic Acid deficiency] results in increased methylation of and results in decreased expression of EXD2 (PMID 20938992)
- [Methionine deficiency co-treated with Choline deficiency co-treated with Folic Acid deficiency] results in increased methylation of EXD2 gene (PMID 20938992)
- [Methionine deficiency co-treated with Choline deficiency co-treated with Folic Acid deficiency] results in increased expression of EXO1 mRNA (PMID 20938992)
- [Methionine deficiency co-treated with Choline deficiency co-treated with Folic Acid deficiency] results in decreased methylation of EXOC7 gene (PMID 20938992)
- [Methionine deficiency co-treated with Choline deficiency co-treated with Folic Acid deficiency] results in increased methylation of EXOC8 gene (PMID 20938992)
- [Methionine deficiency co-treated with Choline deficiency co-treated with Folic Acid deficiency] results in decreased methylation of EXOSC8 gene (PMID 20938992)
- [Methionine deficiency co-treated with Choline deficiency co-treated with Folic Acid deficiency] results in decreased expression of EXPH5 mRNA (PMID 20938992)
- [Methionine deficiency co-treated with Choline deficiency co-treated with Folic Acid deficiency] results in increased expression of EZR mRNA (PMID 20938992)
- [Methionine deficiency co-treated with Choline deficiency co-treated with Folic Acid deficiency] results in decreased methylation of F2R gene (PMID 20938992)
- [Methionine deficiency co-treated with Choline deficiency co-treated with Folic Acid deficiency] results in decreased methylation of and results in increased expression of FA2H (PMID 20938992)
- [Methionine deficiency co-treated with Choline deficiency co-treated with Folic Acid deficiency] results in decreased methylation of FA2H gene (PMID 20938992)
- [Methionine deficiency co-treated with Choline deficiency co-treated with Folic Acid deficiency] results in increased expression of FA2H mRNA (PMID 20938992)
- [Methionine deficiency co-treated with Choline deficiency co-treated with RXRA gene mutant form] results in decreased expression of FABP1 mRNA (PMID 18952117)
- [Methionine deficiency co-treated with Choline deficiency co-treated with RXRA gene mutant form] results in decreased expression of FABP1 protein (PMID 18952117)
- [Methionine deficiency co-treated with Choline deficiency] results in decreased expression of FABP1 mRNA (PMID 25712622)
- Quercetin inhibits the reaction [[Methionine deficiency co-treated with Choline deficiency] results in decreased expression of FABP1 mRNA] (PMID 25712622)
- [Methionine deficiency co-treated with Choline deficiency co-treated with Folic Acid deficiency] results in increased expression of FABP3 mRNA (PMID 20938992)
- [Methionine deficiency co-treated with Choline deficiency co-treated with Folic Acid deficiency] results in increased methylation of FABP3 gene (PMID 20938992)
